protocatechuic acid methyl ester
Homo sapiens, Comparative Toxicogenomics Database, MeSH C531013

Interactions in context:
- protocatechuic acid methyl ester inhibits the reaction [Sodium Fluoride results in decreased activity of CAT protein] (PMID 28012895)
- protocatechuic acid methyl ester inhibits the reaction [Sodium Fluoride results in increased expression of HMOX1 mRNA] (PMID 28012895)
- protocatechuic acid methyl ester inhibits the reaction [Sodium Fluoride results in increased expression of ICAM1 mRNA] (PMID 28012895)
- protocatechuic acid methyl ester inhibits the reaction [Sodium Fluoride results in increased expression of NFE2L2 mRNA] (PMID 28012895)
- protocatechuic acid methyl ester inhibits the reaction [Sodium Fluoride affects the expression of NFKBIA mRNA] (PMID 28012895)
- protocatechuic acid methyl ester inhibits the reaction [Sodium Fluoride results in increased expression of NQO1 mRNA] (PMID 28012895)
- protocatechuic acid methyl ester inhibits the reaction [Sodium Fluoride results in increased expression of PTGS2 mRNA] (PMID 28012895)
- protocatechuic acid methyl ester inhibits the reaction [Sodium Fluoride results in increased expression of RELA mRNA] (PMID 28012895)

Effects on cell and tissue processes:
- protocatechuic acid methyl ester inhibits the reaction [Sodium Fluoride results in increased apoptotic process], in Lung, Cell Line, Tumor (PMID 28012895)
- protocatechuic acid methyl ester inhibits the reaction [Sodium Fluoride affects calcium ion homeostasis], in Lung, Cell Line, Tumor (PMID 28012895)
- protocatechuic acid methyl ester inhibits the reaction [Sodium Fluoride results in increased cell death], in Lung, Cell Line, Tumor (PMID 28012895)
- protocatechuic acid methyl ester inhibits the reaction [Sodium Fluoride results in decreased cell population proliferation], in Lung, Cell Line, Tumor (PMID 28012895)
- protocatechuic acid methyl ester inhibits the reaction [Sodium Fluoride results in decreased glutathione biosynthetic process], in Lung, Cell Line, Tumor (PMID 28012895)
- protocatechuic acid methyl ester inhibits the reaction [Sodium Fluoride results in decreased glutathione peroxidase activity], in Lung, Cell Line, Tumor (PMID 28012895)
- protocatechuic acid methyl ester inhibits the reaction [Sodium Fluoride results in increased lipid catabolic process], in Lung, Cell Line, Tumor (PMID 28012895)
- protocatechuic acid methyl ester inhibits the reaction [Sodium Fluoride results in increased protein oxidation], in Lung, Cell Line, Tumor (PMID 28012895)
- protocatechuic acid methyl ester inhibits the reaction [Sodium Fluoride results in increased reactive oxygen species biosynthetic process], in Lung, Cell Line, Tumor (PMID 28012895)
- protocatechuic acid methyl ester inhibits the reaction [Sodium Fluoride affects regulation of mitochondrial membrane potential], in Lung, Cell Line, Tumor (PMID 28012895)
- protocatechuic acid methyl ester inhibits the reaction [Sodium Fluoride results in decreased superoxide dismutase activity], in Lung, Cell Line, Tumor (PMID 28012895)
- protocatechuic acid methyl ester inhibits the reaction [Sodium Fluoride results in decreased wound healing, spreading of cells], in Lung, Cell Line, Tumor (PMID 28012895)
